# ATOH7
Organism: Homo sapiens
Identifier: Q8N100
Protein name: Transcription factor ATOH7

Regulation collected from pathway and interaction resources:
- PAX6 (Paired box protein Pax-6) induces transcription of ATOH7 [ExTRI, Pavlidis2021; PMID 17900924, 19208436]
- ATOH1 (Transcription factor ATOH1) induces transcription of ATOH7 [ExTRI, NTNU.Curated; PMID 17900924]
- PTF1A (Pancreas transcription factor 1 subunit alpha) represses transcription of ATOH7 [ExTRI, NTNU.Curated; PMID 21839069]

Intercellular roles and location: intracellular